Protoporphyrin-IX biosynthesis in Aliivibrio salmonicida (strain LFI1238) (Vibrio salmonicida (strain LFI1238))

Class: Porphyrin-containing compound metabolism

Sub-pathway: 5-aminolevulinate from L-glutamyl-tRNA(Glu)
Step 1 of 2: Glutamyl-tRNA reductase, gene hemA (VSAL_I0789), UniProt B6EHH4, EC 1.2.1.70
  (S)-4-amino-5-oxopentanoate + tRNA(Glu) + NADP(+) = L-glutamyl-tRNA(Glu) + NADPH + H(+) [RHEA:12344]
  Evidence for the pathway: by sequence model
Step 2 of 2: Glutamate-1-semialdehyde 2,1-aminomutase, gene hemL (VSAL_I2572), UniProt B6EL04, EC 5.4.3.8
  (S)-4-amino-5-oxopentanoate = 5-aminolevulinate [RHEA:14265]
  Cofactors: pyridoxal 5'-phosphate
  Location: Cytoplasm
  Evidence for the pathway: by sequence model

Sub-pathway: coproporphyrinogen-III from 5-aminolevulinate
Step 2 of 4: Porphobilinogen deaminase, gene hemC (VSAL_I0220), UniProt B6EPK1, EC 2.5.1.61
  4 porphobilinogen + H2O = hydroxymethylbilane + 4 NH4(+) [RHEA:13185]
  Cofactors: dipyrromethane
  Evidence for the pathway: by sequence model
Step 4 of 4: Uroporphyrinogen decarboxylase, gene hemE (VSAL_I2851), UniProt B6ENB7, EC 4.1.1.37
  uroporphyrinogen III + 4 H(+) = coproporphyrinogen III + 4 CO2 [RHEA:19865]
  Location: Cytoplasm
  Function: Catalyzes the decarboxylation of four acetate groups of uroporphyrinogen-III to yield coproporphyrinogen-III.
  Evidence for the pathway: by sequence model
